MNXR204837: reaction in the MetaNetX namespace

Reaction: GDP (MNXM1103285) + alpha-L-fucose (MNXM1364298) = N-acetyl-alpha-D-galactosamine 1-phosphate (MNXM1105799) + GDP-L-fucose (MNXM1364175)
Not balanced or not checked.
Compounds:
- GDP (MNXM1103285; chebi:58189), C10H12N5O11P2, charge -3, SMILES NC1=NC2=C(N=CN2[C@@H]2O[C@H](COP(=O)([O-])OP(=O)([O-])[O-])[C@@H](O)[C@H]2O)C(=O)N1
- alpha-L-fucose (MNXM1364298; chebi:42548), C6H12O5, charge 0, SMILES C[C@@H]1O[C@@H](O)[C@@H](O)[C@H](O)[C@@H]1O
- N-acetyl-alpha-D-galactosamine 1-phosphate (MNXM1105799; chebi:61970), C8H14NO9P, charge -2, SMILES CC(=O)N[C@H]1[C@@H](OP(=O)([O-])[O-])O[C@H](CO)[C@H](O)[C@@H]1O
- GDP-L-fucose (MNXM1364175; chebi:17009), C16H25N5O15P2, charge 0, SMILES C[C@@H]1OC(OP(=O)(O)OP(=O)(O)OC[C@H]2O[C@@H](N3C=NC4=C3N=C(N)NC4=O)[C@H](O)[C@@H]2O)[C@@H](O)[C@H](O)[C@@H]1O

The same reaction in each source database:
- VMH FUT33g: Type IA glycolipid + GDP-L-fucose(2-) => h + GDP + (Gal)2 (GalNAc)1 (Glc)1 (GlcNAc)1 (LFuc)2 (Cer)1
- VMH HMR_0870: GDP-L-fucose(2-) + Type IA glycolipid => h + GDP + (Gal)2 (GalNAc)1 (Glc)1 (GlcNAc)1 (LFuc)2 (Cer)1
